# CHAF1A (chromatin assembly factor 1 subunit A)

Organism: Homo sapiens
Source: CollecTRI2
Regulator class: candidate transcription cofactor
Content: signed links from curated resources and from text mining of abstracts (ExTRI2); counts in brackets are statements of an increase or a decrease

Activated targets (16):
- BAX (BCL2 associated X, apoptosis regulator): ExTRI2 (3 up, 1 down); PMID 23273547, 25608837, 21362508, 15082782, 33277876
- BCL2 (BCL2 apoptosis regulator): ExTRI2; PMID 33277876
- CCND1 (cyclin D1): ExTRI2 (3 up, 0 down); PMID 30449701, 29201167
- CDK2 (cyclin dependent kinase 2): ExTRI2; PMID 29201167
- CDKN1A (cyclin dependent kinase inhibitor 1A): ExTRI2 (6 up, 2 down); PMID 21791360, 23273547, 25608837, 21362508, 29201167, 15082782
- CDX2 (caudal type homeobox 2): ExTRI2; PMID 34992147
- COL2A1 (collagen type II alpha 1 chain): ExTRI2; PMID 30563896
- ELF5 (E74 like ETS transcription factor 5): ExTRI2; PMID 34992147
- ESR1 (estrogen receptor 1): ExTRI2; PMID 19228793
- KIF5B (kinesin family member 5B): ExTRI2; PMID 23897889
- SART3 (spliceosome associated factor 3, U4/U6 recycling protein): ExTRI2; PMID 33723056
- SKP2 (S-phase kinase associated protein 2): ExTRI2; PMID 29201167
- TAS2R64P (taste 2 receptor member 64, pseudogene): ExTRI2; PMID 19228793
- TFEB (transcription factor EB): ExTRI2; PMID 35773729
- TYMS (thymidylate synthetase): ExTRI2; PMID 31377317
- ZEB1 (zinc finger E-box binding homeobox 1): ExTRI2; PMID 33740340

Repressed targets (14):
- CD4 (CD4 molecule): ExTRI2 (1 up, 4 down); PMID 30975723
- CHEK1 (checkpoint kinase 1): ExTRI2; PMID 14519857
- DCTN6 (dynactin subunit 6): ExTRI2; PMID 29201167
- DUX4 (double homeobox 4): ExTRI2 (0 up, 2 down); PMID 29533181
- FUS (FUS DNA/RNA binding protein): ExTRI2; PMID 9463387
- IFNB1 (interferon beta 1): ExTRI2 (0 up, 2 down); PMID 32898178
- MGMT (O-6-methylguanine-DNA methyltransferase): ExTRI2, SIGNOR (0 up, 3 down); PMID 15657354
- MYC (MYC proto-oncogene, bHLH transcription factor): ExTRI2 (2 up, 7 down); PMID 30449701, 23029531, 23178487
- NANOG (Nanog homeobox): ExTRI2; PMID 31586391
- POU5F1 (POU class 5 homeobox 1): ExTRI2 (0 up, 2 down); PMID 31586391, 34992147
- PRKDC (protein kinase, DNA-activated, catalytic subunit): ExTRI2; PMID 29954236
- PTGS2 (prostaglandin-endoperoxide synthase 2): ExTRI2; PMID 20595389
- RAB6A (RAB6A, member RAS oncogene family): ExTRI2; PMID 19019823
- SOX2 (SRY-box transcription factor 2): ExTRI2; PMID 31586391

Targets with no sign in the literature, given a positive sign by the database's default rules (7):
- AK6 (adenylate kinase 6): ExTRI2; PMID 15082782
- ARID2 (AT-rich interaction domain 2): ExTRI2; PMID 20696450
- CCR4 (C-C motif chemokine receptor 4): ExTRI2; PMID 9463387
- CHAF1B (chromatin assembly factor 1 subunit B): ExTRI2; PMID 7664886
- CPEB3 (cytoplasmic polyadenylation element binding protein 3): ExTRI2; PMID 21336257
- DCTN1 (dynactin subunit 1): ExTRI2; PMID 12063394
- SLC4A5 (solute carrier family 4 member 5): ExTRI2; PMID 12063394
